Reaction: (2E)-geranyl diphosphate = diphosphate + (4R)-limonene
Mass and charge balanced.

The same reaction in each source database:
- KEGG: Geranyl diphosphate <=> (R)-Limonene + Diphosphate
- MetaCyc: geranyl diphosphate => (4R)-limonene + diphosphate
- Rhea: (2E)-geranyl diphosphate = (4R)-limonene + diphosphate
- ModelSEED: Geranyldiphosphate = PPi + H+ + (+)-Limonene

Names: geranyldiphosphate diphosphate lyase [(+)-(R)-limonene-forming]; (+)-limonene synthase; (R)-limonene synthase; R06120; geranyl-diphosphate diphosphate-lyase [cyclizing, (+)-(4R)-limonene-forming]; geranyl-diphosphate diphosphate-lyase [cyclizing, (R)-limonene-forming]
EC numbers: 4.2.3.20 ((R)-limonene synthase)
Source identifiers: KEGG R06120, MetaCyc 4.2.3.20-RXN, Rhea 10940, ModelSEED rxn04136
MetaNetX MNXR147489
